# TTC38
Organism: Homo sapiens
Identifier: Q5R3I4
Protein name: Tetratricopeptide repeat protein 38

Regulation collected from pathway and interaction resources:
1. E2F4 (Transcription factor E2F4) regulates transcription of TTC38 [HTRIdb; PMID 17531812]

Intercellular roles and location: intracellular